Organism: Mus musculus (Mouse)

Sub-pathway: L-asparagine from L-aspartate (L-Gln route)
Step 1 of 1: Asparagine synthetase [glutamine-hydrolyzing], gene Asns, UniProt Q61024, EC 3.5.1.2, 6.3.5.4
  L-aspartate + L-glutamine + ATP + H2O => L-asparagine + L-glutamate + AMP + diphosphate + H(+) [RHEA:12228]
  L-glutamine + H2O => L-glutamate + NH4(+) [RHEA:15889]
  L-aspartate + NH4(+) + ATP => L-asparagine + AMP + diphosphate + H(+) [RHEA:11372]
  Function: Catalyzes the ATP-dependent synthesis of L-asparagine from L-aspartate, using L-glutamine as a source of nitrogen. Can also use ammonia as the nitrogen source in vitro.

Pathway: L-asparagine biosynthesis (amino-acid biosynthesis) in Mus musculus (Mouse).
